Isobutyrates
Mus musculus, Comparative Toxicogenomics Database, MeSH D058610

Effects on cell and tissue processes:
- [Dietary Fats affects butyrate metabolic process] which results in decreased abundance of Isobutyrates, in Serum (PMID 33070067)
- [endosulfan sulfate affects butyrate metabolic process] which affects the abundance of Isobutyrates, in Serum (PMID 33070067)
